MNXR114979: 3-oxo-5alpha-steroid 4-dehydrogenase (NADP(+))

Reaction: NADP(+) + a 3-oxo-5alpha-steroid = a 3-oxo-Delta(4)-steroid + NADPH
Not balanced or not checked.
EC numbers: 1.3.1.22 (3-oxo-5alpha-steroid 4-dehydrogenase (NADP(+)))

The same reaction in each source database:
- MetaCyc 1.3.99.5-RXN: a 3-oxo-5alpha-steroid + NADP+ <= a 3-oxo-Delta4-steroid + NADPH + H+
- Rhea 54384: a 3-oxo-5alpha-steroid + NADP(+) = a 3-oxo-Delta(4)-steroid + NADPH + H(+)
- ModelSEED rxn45938: NADP + 3-Oxo-5-Alpha-Steroids = NADPH + H+ + 3-Oxo-Delta-4-Steroids
